Three strategies of metabolic engineering applied in Corynebacterium glutamicum for higher trehalose production
Trends in bacterial trehalose metabolism and significant nodes of metabolic pathway in the direction of trehalose accumulation. Rohit Ruhal, et al. Microb Biotechnol. 2013 Sep;6(5):493-502. PMC3918152, Figure 2

Three strategies of metabolic engineering applied in Corynebacterium glutamicum for higher trehalose production. 1 – Overexpression of heterologous otsAB from E. coli headed twofold trehalose titre (Padilla et al., ), 2 – gene galU/otsAB overexpression led to a sixfold increase in trehalose titre (Padilla et al., ) and 3 – gene galU/treYZ resulted in very high trehalose content (Carpinelli et al., ).
